MNXR167757: docosahexaenoic acid omega-hydroxylase

Reaction: reduced [NADPH--hemoprotein reductase] + (4Z,7Z,10Z,13Z,16Z,19Z)-docosahexaenoate + O2 = oxidized [NADPH--hemoprotein reductase] + 22-hydroxy-(4Z,7Z,10Z,13Z,16Z,19Z)-docosahexaenoate + H2O
Not balanced or not checked.
Compounds:
- reduced [NADPH--hemoprotein reductase] (MNXM1090405; rheaG:11964)
- (4Z,7Z,10Z,13Z,16Z,19Z)-docosahexaenoate (MNXM7161; chebi:77016), C22H31O2, charge -1, SMILES CC/C=C\C/C=C\C/C=C\C/C=C\C/C=C\C/C=C\CCC(=O)[O-]
- O2 (MNXM735438; chebi:15379), O2, charge 0, SMILES O=O
- oxidized [NADPH--hemoprotein reductase] (MNXM1090406; rheaG:11965)
- 22-hydroxy-(4Z,7Z,10Z,13Z,16Z,19Z)-docosahexaenoate (MNXM146346; chebi:77015), C22H31O3, charge -1, SMILES O=C([O-])CC/C=C\C/C=C\C/C=C\C/C=C\C/C=C\C/C=C\CCO
- H2O (WATER; mnx:WATER), H2O, charge 0, SMILES [H]O[H]
EC numbers: 1.14.14.79 (docosahexaenoic acid omega-hydroxylase)

The same reaction in each source database:
- Rhea 40155: (4Z,7Z,10Z,13Z,16Z,19Z)-docosahexaenoate + reduced [NADPH--hemoprotein reductase] + O2 = 22-hydroxy-(4Z,7Z,10Z,13Z,16Z,19Z)-docosahexaenoate + oxidized [NADPH--hemoprotein reductase] + H2O + H(+)
